ESM1 (endothelial cell-specific molecule 1)
Signalling relations curated in SPIKE. Organism: Homo sapiens.

Upstream: HHEX regulates (effect not stated) ESM1 by transcription regulation [Cong 2006, PMID 16764824]
Interacts with: ITGB2 (IP) [PMID 16189514]